RBM43: innate immunity interactions
Curated in InnateDB. Organism: Homo sapiens.

- RBM43 interacts with POLR2F (transcriptional regulation; RBM43 dna). chromatin immunoprecipitation assay, lymphocyte, Burkitt lymphoma cell line, PMID 23994473